TWSG1 (twisted gastrulation homolog 1 (Drosophila))
Signalling relations curated in SPIKE. Organism: Homo sapiens.

- Interacts with: CHRD (IP) [PMID 16713569]